# MTMR3
Type: protein
Organism: Homo sapiens
Identifier: Q13615
Protein name: Phosphatidylinositol-3,5-bisphosphate 3-phosphatase MTMR3

Curated causal relations that act on it:
- hsa-miR-100-3p (microRNA) represses the expression of MTMR3 by post transcriptional regulation.
  Evidence (PMID 26130569; Homo sapiens, SK-BR-3 cell): A dual luciferase reporter assay, in which the wild-type MTMR3 3'UTR was expressed with luciferase, revealed that miR-100 could significantly decrease the expression of luciferase. However, no reduction was seen when luciferase was expressed with a MTMR3 3'UTR mutant. This indicated the existence of a direct interaction between miR-100 and MTMR3 mRNA.